Cyclooxygenase pathway 6 (Mouse)
Organism: Mus musculus
Type: Gene Ontology causal activity model

Activities:
1. prostaglandin-E synthase activity, enabled by Ptges (located in endoplasmic reticulum membrane) [PMID 14566340]
   occurs in: cytosol [PMID 18682561]
   part of: cyclooxygenase pathway (primary output prostaglandin E2(1-)) [PMID 14566340]
   primary input: prostaglandin H2(1-)
   primary output: prostaglandin E2(1-)

2. peroxidase activity, enabled by Ptgs2 [PMID 1339449]
   primary input: prostaglandin G2(1-)
   primary output: prostaglandin H2(1-)

3. oxidoreductase activity, acting on paired donors, with incorporation or reduction of molecular oxygen, enabled by Ptgs2 [PMID 1339449]
   primary input: arachidonate
   primary output: prostaglandin G2(1-)
Other statements:
- lipid transmembrane transporter activity (primary output prostaglandin H2(1-); primary input prostaglandin H2(1-))
- prostaglandin-endoperoxide synthase activity (made of oxidoreductase activity, acting on paired donors, with incorporation or reduction of molecular oxygen, peroxidase activity; part of cyclooxygenase pathway (primary output prostaglandin E2(1-)); occurs in endoplasmic reticulum lumen) [PMID 33730589, PMID 8521478, PMID 9463402]

Gene products: Ptges, Ptgs2